SMAD2-SKI-NCOR complex
Homo sapiens, CORUM

Ski recruits the corepressor N-Cor to the SMAD proteins.

Functions: DNA binding; nucleus; transforming growth factor beta receptor signaling pathway; negative regulation of DNA-templated transcription
Cell line: HEK 293T cells
Purification: anti tag coimmunoprecipitation
Reference: PMID 10485843

Subunits (3):
- NCOR1 (nuclear receptor corepressor 1): Nuclear receptor corepressor 1
- SKI (SKI proto-oncogene): Ski oncogene
- SMAD2 (SMAD family member 2): Mothers against decapentaplegic homolog 2
